unguisin H biosynthetic gene cluster (FunBGCs FBGC00039)

Organism: Aspergillus campestris IBT 28561
Core enzymes: NRPS

Genes, in cluster order
- ungA' (P168DRAFT_281777): nonribosomal peptide synthetase UngA'
- ungE' (P168DRAFT_304453; XP_024692722.1): methyltransferase UngE'
- ungD' (P168DRAFT_297054; XP_024692721.1): metallo-beta-lactamase-like hydrolase UngD'
- ungC' (P168DRAFT_343361; XP_024692720.1): alanine racemase UngC'

References: PMID 36715406, doi:10.1021/acs.jnatprod.2c01065